Level of organisation: Molecular
Component: process estrogen receptor activity (GO:0030284), object estrogen receptor (PR:000007204), action increased
Upstream events: Increase, Alcohol dehydrogenase
Downstream events: Increase, Vitellogenin mRNA

Name: Increased, Estrogen receptor (ER) activity
Key event 748, AOP-Wiki

Part of:
- Alcohol dehydrogenase leading to reproductive dysfunction (AOP 465, as key event)